PMID:29440417_LN_enabled by Xkr8 Mmus
Organism: Mus musculus
Type: Gene Ontology causal activity model
Gene products: Mertk, Timd4, Xkr8

Activities:
1. activity of Xkr8 [mutant phenotype: PMID 29440417]
   is causally upstream of or within step 2 (phosphatidylserine exposure on apoptotic cell surface) [mutant phenotype: PMID 29440417]
2. phosphatidylserine exposure on apoptotic cell surface
   occurs in: neutrophil [PMID 29440417]
   part of: engulfment of apoptotic cell [PMID 29440417]
3. activity of Xkr8 [mutant phenotype: PMID 29440417]
   is causally upstream of or within tolerance induction to self antigen [mutant phenotype: PMID 29440417]
4. activity of Timd4 [direct assay: PMID 29440417]
   is causally upstream of or within apoptotic cell clearance [direct assay: PMID 29440417]
5. activity of Mertk [direct assay: PMID 29440417]
   is causally upstream of or within apoptotic cell clearance [direct assay: PMID 29440417]
6. activity of Xkr8 [mutant phenotype: PMID 29440417]
   is causally upstream of or within step 7 (phosphatidylserine exposure on apoptotic cell surface) [mutant phenotype: PMID 29440417]
7. phosphatidylserine exposure on apoptotic cell surface
   occurs in: splenocyte [PMID 29440417]
   part of: engulfment of apoptotic cell [PMID 29440417]
8. activity of Xkr8 [mutant phenotype: PMID 29440417]
   is causally upstream of or within step 9 (phosphatidylserine exposure on apoptotic cell surface) [mutant phenotype: PMID 29440417]
9. phosphatidylserine exposure on apoptotic cell surface
   occurs in: splenocyte [PMID 29440417]
   part of: engulfment of apoptotic cell [PMID 29440417]